Pathway figure: Microbiota in Infant Health: From Early Life to Adulthood
Paper: The Role of Microbiota in Infant Health: From Early Life to Adulthood. Yao Yao, et al. Front Immunol. 2021;12:708472. PMC8529064, F5
Text mining of the figure suggests these Homo sapiens genes: TIFA, HBD, TRAF6

Caption: Mechanisms of the microbial components regulating immunity. This figure shows the role of the microbial components polysaccharide A (PSA), formyl peptide, and HBP (d-glycero-β-d-mannoheptose-1,7-bisphosphate) in the host immunity. PSA can enter the circulatory system directly through the host’s intestinal epithelial cells (IECs). In the circulatory system, PSA connects dendritic cells (DCs) and T cells through MHC class II and T-cell receptors (TCR) to inhibit inflammation. In the host’s genitourinary tract, HBP promotes the secretion of proinflammatory cytokines by the host’s immune cells through the TIFA/TRAF6/NF-κB pathway. Formyl peptide binds to neutrophils by binding to formyl peptide receptors 1 (FRR1) to regulate the inflammatory response of neutrophils.
